Pathway figure: Action of SERDs
Paper: Treating ER-positive breast cancer: a review of the current FDA-approved SERMs and SERDs and their mechanisms of action. Nayoung Kim, et al. Oncol Rev. 2025;19(NA). PMC12018393, F9
Automatic matches of the figure's words to Homo sapiens gene names (unchecked): SP1, PSG1, DAND5, FOS, FOSB, JUN, JUNB, JUND, EFNA5, IFNGR2, PSMD4, SOAT1, STAT1, STAT2, STAT3, STAT4, STAT6, STAT5A, STAT5B, KAT2B, CREBBP, EIF4E, OPN1LW, PAG1, PCBP4, SRC, NCOA1

Caption: Mechanism of action of SERDs. The selective estrogen receptor downregulator/degrader (SERD), fulvestrant, exerts anti-tumour effects via the inhibition, downregulation, and degradation of the ER, therefore hindering the proliferative effects of estrogen in breast cancer cells. The attenuation of ER dimerization via fulvestrant competitively binding to the ligand binding domain (LBD)/AF2 domain of the ER results in the impairment and inhibition of the fulvestrant-ER complex for nuclear translocation, thus preventing the fulvestrant-ER complex from binding to the estrogen response element (ERE) of target gene promoters. The impaired dimerization of the ER inhibits its activation, as receptor dimerization is critical for ER function and nuclear localization. Additionally, the conformational change of the ER via fulvestrant disrupts both the Activation Factor 1 and 2 (AF2)- and (AF1)-related transcriptional activity. The fulvestrant-ER complex is fragile and unstable, therefore resulting in the accelerated proteasomal degradation of the ER in comparison to the ER bound with estradiol or SERMs such as tamoxifen. Further, SERDs can influence the pathways involving transcription factors such as STAT and AP-1 through the mediation of altered ER-cofactor interactions (21, 158–161, 191). Figure generated using (50)
